B-cells
Organism: Homo sapiens
Source: UniProt tissue, tissue

Members (74):
- ACKR3, ALCAM, ALOX12B, BCAR1, BCL11A, BCL6, CCL4L1, CCR6, CD200R1, CD24, CD274, CD300A, CD40, CD53, CD69, CD72, CD79A, CD79B, CD84, CENPU, CHRNA9, CLEC4A, CLEC6A, CLECL1P, CNR2, DCANP1, DCSTAMP, DDX11, DLG1, FCGR2B, FYB1, GPR55, HHLA2, IL10RA, IL13RA1, IL21, LAIR1, LAMP3, LAT2, LILRA1, LILRA2, LILRA3, LILRA5, LILRB3, LILRB4, LY86, MMP27, MOSPD2, NEDD9, NFKBIL1
- NOX5, NSRP1, PHF11, PODXL2, POU2F2, PPP1R8, PVRIG, RAET1L, RAPH1, RFTN1, RGS1, SH2B2, SIT1, SLA2, SLAMF1, SLC30A6, SLC30A8, SPIB, TAF4B, TASL, TNFAIP8L2, UBD, ULBP1, VTCN1